Organism: Homo sapiens
EC: 6.3.2.6; 4.1.1.21
Copies in the complex: 8

Reactions catalysed:
5-amino-1-(5-phospho-D-ribosyl)imidazole-4-carboxylate <=> 5-Aminoimidazole ribonucleotide + Carbon dioxide
Adenosine triphosphate + 5-amino-1-(5-phospho-D-ribosyl)imidazole-4-carboxylate + L-Aspartic acid <=> Adenosine diphosphate + Phosphoric acid + SAICAR

Enzyme or complex: Multifunctional protein ADE2 (PAICS, UniProt P22234)